# SETBP1 (SET binding protein 1)

Organism: Homo sapiens
Source: CollecTRI
Content: signed transcription factor to target gene interactions collected from curated and text-mined resources

Activated targets (2):
- HOXA10 (homeobox A10): SIGNOR; PMID 22566606
- HOXA9 (homeobox A9): SIGNOR; PMID 22566606

Repressed targets (3):
- PTGS2 (prostaglandin-endoperoxide synthase 2): TRRUST; PMID 18419541
- PTPA (protein phosphatase 2 phosphatase activator): TRRUST; PMID 21233840
- PTGER2 (prostaglandin E receptor 2): TRRUST; PMID 18419541

Targets with no sign in the literature, counted as activated by default (1):
- CDKN2A (cyclin dependent kinase inhibitor 2A): HTRI; PMID 19340300
